RHEA:60336: N(6)-methyl-L-lysyl(79)-[histone H3] + S-adenosyl-L-methionine = N(6),N(6)-dimethyl-L-lysyl(79)-[histone H3] + S-adenosyl-L-homocysteine + H(+)

Left side:
- N(6)-methyl-L-lysyl(79)-[histone H3]: GENERIC:15550; reactive part N(6)-methyl-L-lysine residue (CHEBI:61929, position 79)
- S-adenosyl-L-methionine [S-adenosyl-L-methionine zwitterion]: CHEBI:59789; formula C15H23N6O5S, charge 1; SMILES C[S+](CC[C@H]([NH3+])C(=O)[O-])C[C@H]1O[C@@H](n2cnc3c(N)ncnc32)[C@H](O)[C@@H]1O
Right side:
- N(6),N(6)-dimethyl-L-lysyl(79)-[histone H3]: GENERIC:15551; reactive part N(6),N(6)-dimethyl-L-lysine residue (CHEBI:61976, position 79)
- S-adenosyl-L-homocysteine [S-adenosyl-L-homocysteine zwitterion]: CHEBI:57856; formula C14H20N6O5S, charge 0; SMILES Nc1ncnc2c1ncn2[C@@H]1O[C@H](CSCC[C@H]([NH3+])C(=O)[O-])[C@@H](O)[C@H]1O
- H(+) [hydron]: CHEBI:15378; formula H, charge 1; SMILES [H+]
Reaction SMILES (left to right): *N[C@@H](CCCC[NH2+]C)C(*)=O.C[S+](CC[C@H]([NH3+])C(=O)[O-])C[C@H]1O[C@@H](N2C=NC3=C2N=CN=C3N)[C@H](O)[C@@H]1O>>*N[C@@H](CCCC[NH+](C)C)C(*)=O.NC1=NC=NC2=C1N=CN2[C@@H]1O[C@H](CSCC[C@H]([NH3+])C(=O)[O-])[C@@H](O)[C@H]1O.[H+]
Status: approved, chemically balanced.
Cross-references: MetaCyc RXN-20608
Comment: RHEA:60336 part of RHEA:60328.
Specific form of: N(6)-methyl-L-lysyl-[histone] + S-adenosyl-L-methionine = N(6),N(6)-dimethyl-L-lysyl-[histone] + S-adenosyl-L-homocysteine + H(+) (RHEA:21696)

Literature: PMID:12080090, PMID:12123582, PMID:12628190, PMID:18285465
